RAG1 (recombination activating 1)
Gallus gallus, UbiBrowser, known E3 ligase substrates

E3 family: RING

Substrates (2):
- H3I: PMID 22199232
- H3IX: PMID 22199232
